Pathway figure: Regio-specific oxidation of miltiradiene by different orthologous members of cytochromes P450
Paper: P450s controlling metabolic bifurcations in plant terpene specialized metabolism. Aparajita Banerjee, et al. Phytochem Rev. 2018;17(1):81-111. PMC5842272, Fig. 8
Automatic matches of the figure's words to Homo sapiens gene names (unchecked): AMH

Caption: Regio-specific oxidation of miltiradiene by different orthologous members of cytochromes P450. Regio-specificity of P450s leads to pathway bifurcation and metabolic diversity. CPS copalyl diphosphate synthase, MiS miltiradiene synthase
